Organism: Staphylococcus aureus (strain N315)

Sub-pathway: CO(2) and NH(3) from urea (urease route)
Step 1 of 1: Urease subunit gamma, gene ureA (SA2082), UniProt P67719, EC 3.5.1.5
  urea + 2 H2O + H(+) = hydrogencarbonate + 2 NH4(+) [RHEA:20557]
  Location: Cytoplasm
  Evidence for the pathway: by sequence model
Step 1 of 1: Urease subunit beta, gene ureB (SA2083), UniProt P67407, EC 3.5.1.5
  urea + 2 H2O + H(+) = hydrogencarbonate + 2 NH4(+) [RHEA:20557]
  Location: Cytoplasm
  Evidence for the pathway: by sequence model
Step 1 of 1: Urease subunit alpha, gene ureC (SA2084), UniProt P67404, EC 3.5.1.5
  urea + 2 H2O + H(+) = hydrogencarbonate + 2 NH4(+) [RHEA:20557]
  Cofactors: Ni cation
  Location: Cytoplasm
  Evidence for the pathway: by sequence model

Pathway: urea degradation (nitrogen metabolism) in Staphylococcus aureus (strain N315).
